Organism: Candida glabrata CBS138
Source: YEASTRACT+
Targets: 21 genes: 0 with DNA binding evidence, 21 with expression evidence, 0 with both
Sign: positive means that the factor raises the gene's expression

RT-PCR - wt vs TF mutant (indirect evidence; PMID 27795405). Strain CBS138. Condition: Iron starvation (iron-free SD medium). Genes negatively regulated (7):
ACO1, CCC1, ISA1, IDH2, CCP1, CYT1, HEM15

Microarray analysis - wt vs TF mutant (indirect evidence; PMID 27795405). Strain CBS138. Condition: Iron starvation (iron-free SD medium). Genes negatively regulated (14):
ACO1, SMF3, SEF1, CCC1, ISA1, IDH1, MMT2, IDH2, CCP1, COX6, CTA1, CYC1, ERG11, HEM15

RT-PCR - wt vs TF mutant (indirect evidence; PMID 27795405). Strain CBS138. Condition: Iron starvation (iron-free SD medium). Genes positively regulated (6):
HMX1, SEF1, CTH2, FTR1, FTH1, SIT1

Microarray analysis - wt vs TF mutant (indirect evidence; PMID 27795405). Strain CBS138. Condition: Iron starvation (iron-free SD medium). Genes positively regulated (6):
HMX1, CTH2, FET3, FTR1, FTH1, SIT1

Regulon: AFT1 regulon
Systematic name: CAGL0H03487g
